Myc: innate immunity interactions
Curated in InnateDB. Organism: Mus musculus.

- Gata3 physically associates with Myc gene (physical association; Myc DNA). chromatin immunoprecipitation assay, T cell, spleen, PMID 23708251